# adhesion G-protein coupled receptor G5
KEGG ortholog K08459
Symbol: ADGRG5, GPR114

[Functional classification]
- KEGG Orthology (KO) > Brite Hierarchies > Protein families: metabolism > Peptidases and inhibitors
- KEGG Orthology (KO) > Brite Hierarchies > Protein families: signaling and cellular processes > G protein-coupled receptors
- Peptidases and inhibitors > Mixed peptidases > Family P2
- G protein-coupled receptors > Adhesion receptor family > Others

[Genes in model organisms]
- Homo sapiens (human): ADGRG5
- Mus musculus (house mouse): Adgrg5
- Rattus norvegicus (rat): Adgrg5
- Danio rerio (zebrafish): 563479

[References]
- Wilde C et al. The constitutive activity of the adhesion GPCR GPR114/ADGRG5 is mediated by its tethered agonist. FASEB J 30:666-73 (2016) PMID:26499266
